# Shikimate 3-phosphate
KEGG compound C03175
Also called: Shikimate 5-phosphate

[Properties]
Formula: C7H11O8P
Exact mass: 254.0192
Mol weight: 254.13

[Reactions]
ATP + Shikimate <=> ADP + Shikimate 3-phosphate (R02412, EC 2.7.1.71)
Phosphoenolpyruvate + Shikimate 3-phosphate <=> Orthophosphate + 5-O-(1-Carboxyvinyl)-3-phosphoshikimate (R03460, EC 2.5.1.19)

[Pathways]
Phenylalanine, tyrosine and tryptophan biosynthesis (map00400)
Metabolic pathways (map01100)
Biosynthesis of secondary metabolites (map01110)
Biosynthesis of amino acids (map01230)

[Modules]
Shikimate pathway, phosphoenolpyruvate + erythrose-4P => chorismate (M00022)

[Cross-references]
PubChem: 6057
ChEBI: 17052
KNApSAcK: C00000002
PDB-CCD: S3P[PDBj]
J-GLOBAL: J746.034A
